fumosorinone biosynthetic gene cluster (FunBGCs FBGC00091)

Organism: Cordyceps fumosorosea ARSEF 2679
Core enzymes: PKS-NRPS

Genes, in cluster order
- fumoA (AKC54420.1): cytochrome P450 monooxygenase FumoA
- fumoB (AKC54421.1): cytochrome P450 monooxygenase FumoB
- fumoC (AKC54419.1): trans-acting enoylreductase FumoC
- fumoS (AKC54422.1): polyketide synthase-nonribosomal peptide synthetase FumoS

References: PMID 25857260, doi:10.1016/j.fgb.2015.03.009